# probable acyl-CoA dehydrogenase (PA4995)

Organism: Pseudomonas aeruginosa PAO1
Location: Cytoplasmic
General function: oxidation-reduction process, metabolic process
Specific function: flavin adenine dinucleotide binding, acyl-CoA dehydrogenase activity, oxidoreductase activity, acting on the CH-CH group of donors

## Reactions
a 2,3,4-saturated fatty acyl CoA + an oxidized electron-transfer flavoprotein + H + => a trans-2-enoyl-CoA + a reduced electron-transfer flavoprotein
a 2,3,4-saturated fatty acyl CoA + an oxidized electron-transfer flavoprotein + H+ => a trans-2-enoyl-CoA + a reduced electron-transfer flavoprotein

## Gene Ontology
Function: flavin adenine dinucleotide binding; acyl-CoA dehydrogenase activity; oxidoreductase activity, acting on the CH-CH group of donors
Process: oxidation-reduction process; metabolic process